Increase, lipid accumulation leads to Increase, Cytotoxicity (hepatocytes)
Key event relationship 3830, AOP-Wiki
Upstream event: Increase, lipid accumulation
Downstream event: Increase, Cytotoxicity (hepatocytes)

Part of:
- Binding and activation of AhR/PPARγ lead to lipid metabolism disorders (AOP 646)